Mir149 (MGI:MGI:2676834)
GO-CAM causal activity model. Organism: Mus musculus.

Annotated activities:
- Mir149 acts causally upstream of or within long-term synaptic potentiation [expression pattern: PMID 25858512]
- Mir149 acts causally upstream of or within sensory perception of sound [expression pattern: PMID 23646144]
- Mir149 acts causally upstream of or within cellular response to leukemia inhibitory factor [expression pattern: PMID 20439489]